MNXR164101: reaction in the MetaNetX namespace

Reaction: an aequorin (MNXM1096754) = an apoaequorin containing coelenterazine (MNXM1096756) + O2 (MNXM735438)
Mass and charge balanced.

The same reaction in each source database:
- MetaCyc RXN-18860: an apoaequorin containing coelenterazine + dioxygen => an aequorin
